MNXR166030: ATP-polyphosphate phosphotransferase

Reaction: [phosphate](n+1) (MNXM1088883) + ADP (MNXM40333) = [phosphate](n) (MNXM1088996) + ATP (MNXM3)
Not balanced or not checked.
Compounds:
- [phosphate](n+1) (MNXM1088883; rheaP:14280)
- ADP (MNXM40333; chebi:456216), C10H12N5O10P2, charge -3, SMILES NC1=NC=NC2=C1N=CN2[C@@H]1O[C@H](COP(=O)([O-])OP(=O)([O-])[O-])[C@@H](O)[C@H]1O
- [phosphate](n) (MNXM1088996; rheaP:9859)
- ATP (MNXM3; chebi:30616), C10H12N5O13P3, charge -4, SMILES NC1=NC=NC2=C1N=CN2[C@@H]1O[C@H](COP(=O)([O-])OP(=O)([O-])OP(=O)([O-])[O-])[C@@H](O)[C@H]1O
EC numbers: 2.7.4.1 (ATP-polyphosphate phosphotransferase)

The same reaction in each source database:
- Rhea 19573: [phosphate](n) + ATP = [phosphate](n+1) + ADP
